superpathway of adenosine nucleotides de novo biosynthesis II

9 reactions in ModelSEED biochemistry, ordered through shared intermediates.

1. ATP:AMP phosphotransferase (rxn00097): ATP + AMP <=> 2 ADP. EC 2.7.4.3; dG'0 -0.4 +/- 0.3 kcal/mol (openTECR)
2. IMP:L-aspartate ligase (GDP-forming) (rxn00838): GTP + L-Aspartate + IMP <=> Phosphate + GDP + 2 H+ + Adenylosuccinate. EC 6.3.4.4; dG'0 -0.7 +/- 0.0 kcal/mol (openTECR)
3. N6-(1,2-dicarboxyethyl)AMP AMP-lyase (fumarate-forming) (rxn00800): Adenylosuccinate <=> AMP + Fumarate. EC 4.3.2.2; dG'0 3.0 +/- 0.2 kcal/mol (openTECR)
4. RXN0-745.c (rxn26473): ATP + 2 H+ + Reduced-flavodoxins <=> H2O + dATP + Oxidized-flavodoxins
5. ATP:dADP phosphotransferase (rxn00839): ATP + dADP <=> ADP + dATP. EC 2.7.4.6; dG'0 1.5 +/- 0.5 kcal/mol (eQuilibrator)
6. RXN0-747.c (rxn26475): ADP + Reduced-NrdH-Proteins <=> H2O + dADP + Oxidized-NrdH-Proteins. EC 1.17.4.-, 1.17.4.1
7. ADPREDUCT-RXN.c (rxn19077): H2O + dADP + Ox-Thioredoxin <=> ADP + Red-Thioredoxin. EC 1.17.4.1
8. unnamed reaction (rxn45359): ADP => ATP + dADP
9. unnamed reaction (rxn48541): H2O + CO2 => ATP + Formate + H+

Classes: Purine Nucleotide De Novo Biosynthesis; Purine Nucleotide Biosynthesis; Nucleoside and Nucleotide Biosynthesis

Contained in: superpathway of purine nucleotides de novo biosynthesis II; superpathway of histidine, purine, and pyrimidine biosynthesis

Contains: adenosine deoxyribonucleotides de novo biosynthesis; adenosine deoxyribonucleotides de novo biosynthesis II; adenosine ribonucleotides de novo biosynthesis; superpathway of adenosine nucleotides de novo biosynthesis I